MNXR160516: Formation of Palmitoylethanolamide

Reaction: N-hexadecanoylethanolamine (MNXM107548) + Phosphatidic acid (homo sapiens) (MNXM1107824) = 1-hexadecanoyl-sn-glycero-3-phosphoethanolamine (MNXM32511) + H2O (WATER)
Not balanced or not checked.
Compounds:
- N-hexadecanoylethanolamine (MNXM107548; chebi:71464), C18H37NO2, charge 0, SMILES CCCCCCCCCCCCCCCC(=O)NCCO
- Phosphatidic acid (homo sapiens) (MNXM1107824; biggM:pa_hs), C5H5O8P*2, charge -2, SMILES [*]C(=O)OCC(COP(=O)([O-])[O-])OC([*])=O
- 1-hexadecanoyl-sn-glycero-3-phosphoethanolamine (MNXM32511; chebi:73004), C21H44NO7P, charge 0, SMILES CCCCCCCCCCCCCCCC(=O)OC[C@@H](O)COP(=O)([O-])OCC[NH3+]
- H2O (WATER; mnx:WATER), H2O, charge 0, SMILES [H]O[H]

The same reaction in each source database:
- BiGG PEPALM (Formation of Palmitoylethanolamide): Phosphatidic acid (homo sapiens) + Palmitoylethanolamide = H2O H2O + 1-Palmitoylglycerophosphoethanolamine
